diacetylbis(4-methylthiosemicarbazonato)copper(II)
Mus musculus, Comparative Toxicogenomics Database, MeSH C570445

Interactions in context:
- diacetylbis(4-methylthiosemicarbazonato)copper(II) inhibits the reaction [SOD1 protein mutant form results in increased phosphorylation of TARDBP protein] (PMID 22879928)
